CD47/SIRPA pathway mediates cancer immune escape and immunotherapy
CD47/SIRPα pathway mediates cancer immune escape and immunotherapy. Xiao Jia, et al. Int J Biol Sci. 2021;17(13):3281-3287. PMC8416724, F4

SIRPα-CD47 checkpoint blockade enhances antitumor immunotherapy. A rational combination of SIRPα-CD47 axis blockade contributes to enhancing the efficacy of cancer immunotherapy.

Candidate Homo sapiens genes, from OCR of the figure and alias matching: SIRPA, CD47, APCS
